# C8x-C8y:*-C1x:C8y+C8y-C8y+C8y; C8y-C8y:*-*:C8x+N4x+O5x-C8y+N5x+O2x; N4x-N5x:*-*:C8y+C8y-C8y+C8y; O1a-O2a:*-C1a:C8y-C8y; O5x-O2x:*-C1y:C8y-C8y
KEGG reaction class RC02288 (atom-type changes at the reaction centre, the different atoms and the matched atoms)

Substrate-product pairs
- 4-Hydroxy-2-quinolone / Platydesmine

Reactions
- 4-Hydroxy-2-quinolone <=> Platydesmine (R08474)

Pathways
- Biosynthesis of various alkaloids (rn00996)
